Left side:
- abieta-7,13-dien-18,18-diol: CHEBI:63668; formula C20H32O2, charge 0; SMILES CC(C)C1=CC2=CC[C@@H]3[C@](C)(CCC[C@@]3(C)C(O)O)[C@H]2CC1
Right side:
- abieta-7,13-dien-18-al [abietal]: CHEBI:29509; formula C20H30O, charge 0; SMILES CC(C)C1=CC2=CC[C@@H]3[C@](C)(CCC[C@@]3(C)C=O)[C@H]2CC1
- H2O [water]: CHEBI:15377; formula H2O, charge 0; SMILES O
Reaction SMILES (left to right): [H][C@@]12CC=C3C=C(C(C)C)CC[C@]3([H])[C@@]1(C)CCC[C@@]2(C)C(O)O>>[H]C(=O)[C@]1(C)CCC[C@@]2(C)[C@@]1([H])CC=C1C=C(C(C)C)CC[C@@]12[H].[H]O[H]
Status: approved, chemically balanced.

Literature: PMID:12232380, PMID:8311462, PMID:15911762

These participants make up RHEA:32195: abieta-7,13-dien-18,18-diol = abieta-7,13-dien-18-al + H2O
Cross-references: MetaCyc RXN-8509; KEGG R10078
Comment: This reaction can occur spontaneously. RHEA:32195 part of RHEA:26221
